3 reactions in ModelSEED biochemistry, ordered through shared intermediates.

1. rxn01814 | Malonyl-CoA:cinnamoyl-CoA malonyltransferase (cyclizing) | 3 H+ + 3 Malonyl-CoA + Cinnamoyl-CoA => 4 CoA + 4 CO2 + Pinosylvin | EC 2.3.1.146
2. rxn24329 | RXN-7612.c | S-Adenosyl-L-methionine + Pinosylvin <=> S-Adenosyl-homocysteine + H+ + 5-Methoxy-3-stilbenol
3. rxn24328 | RXN-7611.c | 3 H+ + 3 Malonyl-CoA + 3-phenylpropionyl-CoA => 4 CoA + 4 CO2 + Dihydropinosylvin

These steps belong to the MetaCyc pathway pinosylvin metabolism.
Classes: Stilbene Phytoalexin Biosynthesis; Stilbene Biosynthesis; Phytoalexin Biosynthesis; Metabolic Clusters; Phenylpropanoid Derivative Biosynthesis; Secondary Metabolite Biosynthesis